Type: protein
Organism: Homo sapiens

Curated causal relations that act on it:
1. ATF4 (Cyclic AMP-dependent transcription factor ATF-4) increases the expression of [this protein] by transcriptional regulation.
  Evidence (PMID 33384352; Homo sapiens): QRICH1 promotes the expression of translation-related genes. our combined ChIP-seq and RNA-seq analyses identified that QRICH1 and ATF4 were enriched at the promoters of these specific tRNA synthetases, and that ER stress positively regulated their transcription (Fig. 4I). Together, these findings suggest that QRICH1 and ATF4 modulate tRNA metabolic processes to promote secreted protein synthesis during ER stress.
2. QRICH1 (Transcriptional regulator QRICH1) increases the expression of [this protein] by transcriptional regulation.
  Evidence (PMID 33384352; Homo sapiens): QRICH1 promotes the expression of translation-related genes. our combined ChIP-seq and RNA-seq analyses identified that QRICH1 and ATF4 were enriched at the promoters of these specific tRNA synthetases, and that ER stress positively regulated their transcription (Fig. 4I). Together, these findings suggest that QRICH1 and ATF4 modulate tRNA metabolic processes to promote secreted protein synthesis during ER stress.

Regulated entity: GARS1
Identifier: P41250
Protein name: Glycine--tRNA ligase